Possible Homo sapiens genes, matched automatically to the figure's text: CERS1, KDSR, CERS6, CERS5, CERS3, CERS2, CERS4, DES, SMS, ACSL5, DGAT2, ACY1, CER1, GALC, UGT8, SGPL1, SGPP1
Possible Mus musculus genes, matched automatically to the figure's text: Cers1, Spt, Kdsr, Cers6, Cers5, Cers3, Cers2, Cers4, Des, Sms, Acsl5, Dgat2, Acy1, Cer1, oh, Ugcg, Galc, Sgpl1, Sgpp1

Caption: Ceramide metabolism in mammals. Schematic representation of the ceramide metabolic pathway highlighting critical enzymes involved in ceramide turnover and their respective inhibitors. Six different ceramide synthases (CerS1-6) produce (dihydro)ceramides of varying acyl chain lengths by catalyzing the N-acylation of sphinganine (derived from the condensation of serine and palmitoyl-CoA; de novo pathway; highlighted in orange) or sphingosine (derived from sphingolipid breakdown; salvage pathway; highlighted in green) with a fatty acyl chain of defined length within the range C14–C26. Ceramides can also be derived from the hydrolysis of sphingomyelin (highlighted in purple). Ceramides serve as substrates for more complex sphingolipid species such as glucosylceramides and galactosylceramides, which can be further modified. Ceramides can also be converted to acylceramide species bearing an additional acyl chain at the 1-hydroxy position. ACSL5 Acyl-CoA synthetase long-chain family member 5, CDase ceramidase, CerS ceramide synthase, CGT ceramide UDP-galactosyltransferase, DEGS dihydroceramide desaturase, DGAT2 diacylglycerol O-acyltransferase 2, GALC galactosylceramidase, GCase glucocerebrosidase, GCS glucosylceramide synthase, KDSR 3-ketodihydrosphingosine reductase, ORMDL orosomucoid-like protein, R Fatty acyl chain moiety, SGPL1 sphingoine-1-phosphate lyase 1, SGPP1 sphingosine-1-phosphate phosphatase 1, SK sphingosine kinase, SMase sphingomyelinase, SMS sphingomyelin synthase, SPT serine palmitoyltransferase, UGCG UDP-glucose ceramide glucosyltransferase, UGT8 UDP glycosyltransferase
Paper: Contribution of specific ceramides to obesity-associated metabolic diseases. Philipp Hammerschmidt, et al. Cell Mol Life Sci. 2022;79(8):395. PMC9252958, F1
Pathway figure: Contribution of specific ceramides to obesity-associated metabolic diseases
